MNXR138837: CMP-N-acetylneuraminate-beta-galactosamide-alpha-2,3-sialyltransferase, Golgi apparatus

Reaction: CMP (MNXM1103302) + N-acetylneuraminosyl-D-galactosyl-N-acetyl-D-galactosaminyl-(N-acetylneuraminosyl)-D-galactosyl-D-glucosylceramide dianion (MNXM163472) = CMP-N-acetyl-beta-neuraminate (MNXM1103953) + Ganglioside GM1 (MNXM722981)
Not balanced or not checked.
Compounds:
- CMP (MNXM1103302; chebi:60377), C9H12N3O8P, charge -2, SMILES NC1=NC(=O)N([C@@H]2O[C@H](COP(=O)([O-])[O-])[C@@H](O)[C@H]2O)C=C1
- N-acetylneuraminosyl-D-galactosyl-N-acetyl-D-galactosaminyl-(N-acetylneuraminosyl)-D-galactosyl-D-glucosylceramide dianion (MNXM163472; biggM:gd1a_cho)
- CMP-N-acetyl-beta-neuraminate (MNXM1103953; chebi:57812), C20H29N4O16P, charge -2, SMILES CC(=O)N[C@H]1[C@H]([C@H](O)[C@H](O)CO)O[C@](OP(=O)([O-])OC[C@H]2O[C@@H](N3C=CC(N)=NC3=O)[C@H](O)[C@@H]2O)(C(=O)[O-])C[C@@H]1O
- Ganglioside GM1 (MNXM722981; biggM:gm1_cho)

The same reaction in each source database:
- BiGG ST3GAL22g_cho (CMP-N-acetylneuraminate-beta-galactosamide-alpha-2,3-sialyltransferase, Golgi apparatus): H+ + CMP C9H12N3O8P + N-acetylneuraminosyl-D-galactosyl-N-acetyl-D-galactosaminyl-(N-acetylneuraminosyl)-D-galactosyl-D-glucosylceramide dianion = CMP-N-acetylneuraminate + Ganglioside GM1
